# IFNA1;
Organism: Homo sapiens

Receptors in cell-cell communication lists:
- IFNAR1 (Interferon alpha/beta receptor 1): listed by CellCall (via LIANA)
- IFNAR1+IFNAR2: listed by CellCall (via LIANA)
- IFNAR2 (Interferon alpha/beta receptor 2): listed by CellCall (via LIANA)